SEBOX: pathway-derived functional interactions
Reactome functional interaction network. Organism: Homo sapiens.

- SEBOX is acted on by [expression control] FOXA1, FOXA2, HNF4A, HNF4G.